icosapentaenoate biosynthesis V (8-desaturase, lower eukaryotes)

Organisms with evidence: Homo sapiens, Isochrysis galbana, Rebecca salina, Euglena gracilis, Physcomitrium patens
Source: MetaCyc
The source copy stores no step order; order and directions below are inferred from shared metabolites.

Reactions in order:
1. malonyl-CoA + α-linolenoyl-CoA + H+ => (11Z,14Z,17Z)-3-oxoicosatrienoyl-CoA + coenzyme A + CO2 (EC 2.3.1.199; RXN-13441)
   enzyme: 3-oxo-icosatrienoyl-CoA synthase [Homo sapiens], encoded by ELOVL5 (PRO0530); located in membrane
   enzyme: 3-oxo-icosatrienoyl-CoA synthase [Isochrysis galbana], encoded by ASE2 (D3YQ70), ASE1 (Q8W213)
   enzyme: (11Z,14Z,17Z)-3-oxoicosatrienoyl-CoA synthase [Homo sapiens], encoded by ELOVL7 (A1L3X0); located in endoplasmic reticulum membrane, endoplasmic reticulum
2. (11Z,14Z,17Z)-3-oxoicosatrienoyl-CoA + NAD(P)H + H+ => (3R,11Z,14Z,17Z)-3-hydroxyicosatrienoyl-CoA + NAD(P)+ (EC 1.1.1.330; RXN-12994)
   no enzyme is linked to this step in the database
3. (3R,11Z,14Z,17Z)-3-hydroxyicosatrienoyl-CoA => (2E,11Z,14Z,17Z)-icosatetraenoyl-CoA + H2O (EC 4.2.1.134; RXN-13001)
   no enzyme is linked to this step in the database
4. (2E,11Z,14Z,17Z)-icosatetraenoyl-CoA + NADH + H+ => (11Z,14Z,17Z)-icosatrienoyl-CoA + NAD+ (EC 1.3.1.93; RXN-12997)
   no enzyme is linked to this step in the database
5. (11Z,14Z,17Z)-icosatrienoyl-CoA + a glycerolipid => a [glycerolipid]-(11Z,14Z,17Z)-icosatrienoate + coenzyme A (EC 2.3.1.-; RXN-16100)
   no enzyme is linked to this step in the database
6. a [glycerolipid]-(11Z,14Z,17Z)-icosatrienoate + oxygen + 2 ferrocytochrome b5 + 2 H+ => a [glycerolipid]-(8Z,11Z,14Z,17Z)-icosatetraenoate + 2 H2O + 2 ferricytochrome b5 (EC 1.14.19.4; RXN-16101)
   enzyme: icosatrienoyl-lipid 8-desaturase [Rebecca salina], encoded by D8Des (A4KDP1)
   enzyme: icosatrienoyl-lipid 8-desaturase [Euglena gracilis], encoded by efd1 (Q9SWQ9)
7. a [glycerolipid]-(8Z,11Z,14Z,17Z)-icosatetraenoate + oxygen + 2 ferrocytochrome b5 + 2 H+ => a [glycerolipid]-(5Z,8Z,11Z,14Z,17Z)-icosapentaenoate + 2 H2O + 2 ferricytochrome b5 (EC 1.14.19.30; RXN-8350)
   enzyme: icosatetraenoyl-lipid 5-desaturase [Rebecca salina], encoded by D5Des (A4KDP0)
   enzyme: eicosatetraenoyl-lipid 5-desaturase, gene not recorded (protein acyl-lipid 5-desaturase)
   enzyme: eicosatetraenoyl-lipid 5-desaturase [Physcomitrella patens], encoded by DES5

Genes (8): ELOVL5, ASE2, ASE1, ELOVL7, D8Des, efd1, D5Des, DES5

Identifier: PWY-7602
Pathway class: Icosapentaenoate Biosynthesis
Expected taxonomic range: Euglenozoa; Haptophyceae
